Pathway figure: Advances of the STAT3 signaling pathways involved in breast cancer progression
Paper: Role of STAT3 signaling pathway in breast cancer. Jia-hui Ma, et al. Cell Commun Signal. 2020;18:33. PMC7048131, F2
Automatic matches of the figure's words to Homo sapiens gene names (unchecked): OSM, EGF, EGFR, SMYD2, PTPN2, STAT3, HDAC6, NEAT1, MT-CO2
Automatic matches of the figure's words to Mus musculus gene names (unchecked): Osm, Egf, Egfr, Smyd2, Ptpn2, Stat3, Hdac6, Neat1, mt-Co2

Caption: Advances of the STAT3 signaling pathways involved in breast cancer progression. Interleukins, including IL-6, IL-8 and IL-35, can bind to their receptors and activate the phosphorylation of JAKs and STAT3, OSM can increase IL-6-mediated activation, and IL-17 binding to its receptor leads to inhibition of STAT3 phosphorylation. STAT3 phosphorylated by EGF can be inhibited by PTPN2. COX2 and prostaglandin E2 upregulated by HDAC6 can activate STAT3 phosphorylation, and SMYD2 has a similar effect. Additionally, STAT3 and NEAT1 can form a loop to activate the phosphorylation of STAT3, which is inhibited by miR-124. The activated and phosphorylated STAT3 dimers translocate into the nucleus and activate the transcription of target genes involved in breast cancer progression
